Pathway figure: Botanical active substances restrain the EMT process through ERK1/2 signaling
Paper: Antiepithelial-Mesenchymal Transition of Herbal Active Substance in Tumor Cells via Different Signaling. Xiaoji Cui, et al. Oxid Med Cell Longev. 2020;2020:9253745. PMC7183534, Figure 4
Text mining of the figure suggests these Homo sapiens genes: HRAS, KRAS, NRAS, ARAF, BRAF, RAF1, MAPK3, MAPK1, TWIST1, SNAI1, TGFB1

Caption: Botanical active substances restrain the EMT process through ERK1/2 signaling. High glucose or some growth factors can induce cancer cell EMT through the ERK1/2 signaling pathway. Botanical active substances, such as andrographolide and allicin, can imprison the EMT process through the dephosphorylation (inactivation) of ERK1/2.
